Organism: Homo sapiens

Regulation collected from pathway and interaction resources:
BRCA1 (Breast cancer type 1 susceptibility protein) activates [this gene product] [DOMINO, HINT, HPRD, IntAct, Lit-BM-17, Wang; PMID 14550570, 14986435, 21988832, 25184681]
AR (Androgen receptor) activates [this gene product] [CancerCellMap, Cui2007, HPRD, Lit-BM-17, NetPath, SPIKE, Wang; PMID 10654935, 17192406, 16713569]
PTK2 (Focal adhesion kinase 1) acts on [this gene product] [Adhesome, Sparser, Wang; PMID 15161045, 33058779]
TTN (Titin) acts on [this gene product] [HPRD, Lit-BM-17, PhosphoPoint, SPIKE; PMID 12432079, 16713569]
ABL1 (Tyrosine-protein kinase ABL1) acts on [this gene product] [PhosphoSite, REACH; PMID 33932144]
RHOA (Transforming protein RhoA) activates [this gene product] [SIGNOR; PMID 11847121]
SRF (Serum response factor) activates [this gene product] [HPRD, Wang; PMID 15610731]
Signalling regulators without a cited paper, each activates [this gene product]: CAMKK1, CLK2, DYRK1B, PTK2B, SYK, TNNI3K, TP53 [Wang]; TGFBR2 [PhosphoNetworks, Wang]
SRF (Serum response factor) induces transcription of [this gene product] [ENCODE-proximal, ExTRI, HOCOMOCO, JASPAR, NTNU.Curated, TRRUST, DoRothEA confidence C; PMID 15610731, 17975004, 22456196]
AR (Androgen receptor) induces transcription of [this gene product] [ExTRI, HOCOMOCO, HTRIdb, NTNU.Curated, RegNetwork, TRED, DoRothEA confidence C; PMID 17975004, 20610535]
ESR1 (Estrogen receptor) induces transcription of [this gene product] [ExTRI, NTNU.Curated, PAZAR, ReMap, DoRothEA confidence B; PMID 22902638]
PAX5 (Paired box protein Pax-5) induces transcription of [this gene product] [ExTRI, TRRUST, DoRothEA confidence D; PMID 21540083]
RUNX1 (Runt-related transcription factor 1) induces transcription of [this gene product] [ExTRI, NTNU.Curated, TRRUST, DoRothEA confidence D; PMID 18768464]
SKI (Ski oncogene) induces transcription of [this gene product] [TRRUST, DoRothEA confidence D; PMID 14583455]
SP1 (Transcription factor Sp1) induces transcription of [this gene product] [ExTRI, NTNU.Curated; PMID 20607723]
ZBTB14 (Zinc finger and BTB domain-containing protein 14) induces transcription of [this gene product] [ExTRI, TRRUST, DoRothEA confidence D; PMID 21540083]
Small molecules without a cited paper, each acts on [this gene product]: 60750 [CancerDrugsDB]
Phosphorylation at Tyr97 by ABL1 [PhosphoSite, REACH; PMID 33932144]
Phosphorylation at Tyr176 by ABL1 [PhosphoSite, REACH; PMID 33932144]
Phosphorylation at Tyr217 by ABL1 [PhosphoSite, REACH; PMID 33932144]
Phosphorylation at Tyr236 by ABL1 [PhosphoSite, REACH; PMID 33932144]
Binding partners, no direction known: AK1 [HPRD, SPIKE; PMID 12432079, 16713569]; ATXN1 [HPRD, SPIKE; PMID 16713569]; BANP [HINT, HuRI, IntAct; PMID 26871637, 33961781, 25416956, 31515488, 32296183]; BLZF1 [HuRI, IntAct; PMID 25416956, 32296183]; CARD8 [DOMINO, HPRD, Lit-BM-17, SPIKE; PMID 12067710, 16713569]; CCDC92 [HuRI, IntAct; PMID 25416956, 31515488, 32296183]; CFTR [HINT, IntAct; PMID 26618866, 35156780]; CSN2 [HuRI, IntAct; PMID 31515488, 32296183]; CTNNB1 [CancerCellMap, HPRD, Lit-BM-17, SPIKE; PMID 12466281, 16713569]; DCP1A [HuRI, IntAct; PMID 25416956, 31515488, 32296183]; DEAF1 [HINT, HuRI, IntAct; PMID 33961781, 32296183]; EPS8 [Cui2007, Wang]; FHL1 [HPRD, SPIKE; PMID 12432079, 16713569]; [this gene product] [HINT, HPRD, InnateDB, IntAct, Lit-BM-17, NetPath; PMID 10906324, 11046156, 18255255, 16184196, 17192406]; FHL3 [DOMINO, HINT, HPRD, Lit-BM-17, SPIKE; PMID 11135358, 11046156, 16713569]; FHL5 [HPRD, SPIKE; PMID 11046156, 16713569]; FOXO1 [HPRD, IntAct, Wang; PMID 15692560]; GABPA [DIP, HINT; PMID 16624878, 33961781]; GLYR1 [HuRI, IntAct; PMID 25416956, 31515488]; GNG12 [HuRI, IntAct; PMID 21988832, 25416956, 31515488, 32296183]; ID3 [HINT, HuRI, IntAct; PMID 18255255, 32296183]; IGFBP5 [HPRD, Lit-BM-17, SPIKE; PMID 11821401, 16713569]; ITGA2 [Adhesome, DIP, Wang; PMID 10906324]; ITGA3 [Adhesome, DIP, HPRD, InnateDB, Lit-BM-17, SPIKE, Wang; PMID 10906324, 16713569]; ITGA5 [Adhesome, Wang; PMID 15117962]; ITGA7 [Adhesome, DIP, HINT, HPRD, InnateDB, Lit-BM-17, SPIKE, Wang; PMID 10906324, 15117962, 16713569]; ITGB1 [Adhesome, HPRD, InnateDB, Lit-BM-17, SPIKE, Wang; PMID 10906324, 15117962, 16713569]; ITGB2 [Adhesome, HPRD, InnateDB, Lit-BM-17, SPIKE, Wang; PMID 10906324, 16713569]; ITGB5 [Adhesome, HPRD, Wang; PMID 16355270]; ITGB6 [Adhesome, HPRD, Lit-BM-17, SPIKE, Wang; PMID 10906324, 16713569]
Binding partners, no direction known: JUP [HuRI, IntAct; PMID 25416956, 31515488, 32296183]; KANK2 [HuRI, IntAct; PMID 25416956, 32296183]; KLF12 [HINT, HuRI, IntAct; PMID 33961781, 32296183]; LRP5 [Cui2007, Wang]; MAPK1 [Adhesome, InnateDB, Lit-BM-17; PMID 14729955]; MCM7 [HPRD, MPPI, SPIKE; PMID 10649446, 16713569]; NIBAN1 [HuRI, IntAct; PMID 25416956, 32296183]; NRF1 [HINT, HuRI, IntAct; PMID 33961781, 25416956]; PHF21A [HINT, HuRI, IntAct; PMID 33961781, 32296183]; PKNOX1 [HINT, HuRI, IntAct; PMID 33961781, 32296183]; PSEN2 [HPRD, Lit-BM-17, SPIKE; PMID 11001931, 16713569]; PSMD4 [Cui2007, Wang]; QRICH1 [HINT, HuRI, IntAct; PMID 33961781, 32296183]; RAI2 [HuRI, IntAct; PMID 25416956, 31515488, 32296183]; RASL12 [HINT, HuRI, IntAct; PMID 33961781, 32296183]; REV1 [HPRD, InnateDB, Lit-BM-17, SPIKE; PMID 10906324, 16713569]; RFX3 [HINT, HuRI, IntAct; PMID 33961781, 21516116, 25416956, 29892012, 31515488, 32296183]; SFPQ [HPRD, SPIKE; PMID 11161712, 16713569]; SP1 [DIP, HINT; PMID 16624878, 33961781]; SP2 [HINT, HuRI, IntAct; PMID 33961781, 25416956]; SREBF2 [HINT, HuRI, IntAct; PMID 33961781, 32296183]; TNFRSF11A [HPRD, NetPath; PMID 16184196]; TNKS1BP1 [HINT, IntAct; PMID 33787085, 33961781]; WT1 [HPRD, SPIKE; PMID 12151099, 16713569]; ZBTB16 [HPRD, Lit-BM-17, SPIKE; PMID 12145280, 16713569]; ZFYVE9 [HPRD, SPIKE; PMID 15231748, 16713569]; ZNF131 [HINT, HuRI, IntAct; PMID 33961781, 25416956, 32296183]; ZNF143 [HINT, HuRI, IntAct; PMID 33961781, 32296183]; ZNF638 [HPRD, Lit-BM-17; PMID 11813260]; ZNF76 [HINT, HuRI, IntAct; PMID 33961781, 32296183]

Intercellular roles and location: intracellular, intracellular intercellular related
NetPath pathways: Androgen receptor (AR); Inhibitor of differentiation (ID); Receptor activator of nuclear factor kappa-B ligand (RANKL)

Target: FHL2
Identifier: Q14192
Protein name: Four and a half LIM domains protein 2